epc2 (ZFIN:ZDB-GENE-040426-802)
Organism: Danio rerio
Type: Gene Ontology causal activity model

Annotated activities:
- epc2 acts causally upstream of or within primitive erythrocyte differentiation [PMID 24240475]